microRNA: hsa-miR-764
Species: Homo sapiens
Database: miRTarBase
Content: experimentally tested microRNA to target interactions; genes are those of the organism named

Weak evidence from HITS-CLIP, PMID 19536157 (6):
COQ10B CYB561A3 PDE4C POLL STK4 ZNF333

Weak evidence from HITS-CLIP, PMID 22927820 (3):
- CXorf38 (chromosome X open reading frame 38)
- NT5C2 (5'-nucleotidase, cytosolic II)
- STAC2 (SH3 and cysteine rich domain 2)

Weak evidence from HITS-CLIP, PMID 23313552 (5):
- NUP155 (nucleoporin 155)
- ISG20L2 (interferon stimulated exonuclease gene 20 like 2)
- ENAH (ENAH actin regulator)
- ZNF737 (zinc finger protein 737)
- WAC (WW domain containing adaptor with coiled-coil)

Weak evidence from HITS-CLIP, PMID 23824327 (166):
KLB CWF19L1 HIF1AN WDR12 LMBR1L ELP6 POLR3A TRIP11 CNNM3 MFSD11 PDE7A TMEM154 NPHS1 CYB5D1 INAVA S1PR3 PRKX CYTIP ZMAT2 KIF1C PHLDA3 ARHGEF39 GPHA2 FXN IGFBP5
YTHDC1 MAPK14 IRF1 ZNF621 SWSAP1 FBLIM1 KCNMB1 ADAT1 HES2 DCUN1D2 TMOD2 ATCAY EMP2 MYOZ3 AGO3 SNX2 AAK1 MANEAL RTL10 CYP51A1 ZNF321P GNE SGTB LIPG FLVCR1
DHTKD1 MRPS10 SCIMP AFG2A MFSD2A TMOD3 TERF2 ZNF677 DDX19B TSPYL1 TMEM132B CDK4 SLC1A5 PIK3C2A TRPV2 SS18L1 APOH FPR2 RPL37 DLEU1 FBXL2 TRIM72 OPA3 IFNE DCTN5
PDE6A ARPC2 NWD1 FAXC VMAC TTC4 ZNF517 CMBL PBOV1 RPS6 TAOK1 ADO ZNF439 MOB4 ZCCHC8 TIMM8A CEACAM5 HILPDA ZNF430 TTC31 C15orf40 FFAR4 LACTB TIRAP ZFP69B
NPHP1 IL23R P2RX7 PLSCR1 IFT38 ZNF37A KLHDC8A ZNF699 RNF19B CCR4 ZBTB8B ITPRIPL2 TIMM50 FCN2 IVD YPEL1 MELK OSTF1 HSPA4L WNT7B WDR31 NOA1 LIAS KCNN3 STOML1
WSB1 PIGG OSBPL10 ZSCAN22 SLC15A2 NSMCE2 ITGAL ANKRD62 KCNN1 HCAR1 GLTP HSPE1-MOB4 ZNF43 CACNB2 ZNF708 CENPBD1P SPIRE2 BORCS5 WDR5B DEGS1 RUNDC1 RTN2 MAP3K9 CHCHD5 OR1L3
POLM ZNF519 C2orf72 ZKSCAN1 EIF2A ZNF724 HUNK RESF1 SMIM14 ZBTB43 SMURF2 WFDC6 RAD51 ALDOA ZNF576 MMAB

Weak evidence from HITS-CLIP, PMID 27418678 (2):
SLC44A4 DGKE

Weak evidence from PAR-CLIP, PMID 20371350 (1):
- PKNOX1 (PBX/knotted 1 homeobox 1)

Weak evidence from PAR-CLIP, PMID 21572407 (1):
PAG1

Weak evidence from PAR-CLIP, PMID 22012620 (7):
- CYP20A1 (cytochrome P450 family 20 subfamily A member 1)
- PLEKHG5 (pleckstrin homology and RhoGEF domain containing G5)
- RAB41 (RAB41, member RAS oncogene family)
- TOMM70 (translocase of outer mitochondrial membrane 70)
- SUMO1 (small ubiquitin like modifier 1)
- ZNF665 (zinc finger protein 665)
- PRIM1 (DNA primase subunit 1)

Weak evidence from PAR-CLIP, PMID 22100165 (1):
- CNBP (CCHC-type zinc finger nucleic acid binding protein)

Weak evidence from PAR-CLIP, PMID 23446348 (13):
- XKR7 (XK related 7)
- SLC27A4 (solute carrier family 27 member 4)
- FAM241A (family with sequence similarity 241 member A)
- H2AC19 (H2A clustered histone 19)
- RAB32 (RAB32, member RAS oncogene family)
- SLC38A9 (solute carrier family 38 member 9)
- LTAP1 (lipid transport auxiliary protein 1)
- EVX1 (even-skipped homeobox 1)
- H2AC18 (H2A clustered histone 18)
- ABHD18 (abhydrolase domain containing 18)
- NAA50 (N-alpha-acetyltransferase 50, NatE catalytic subunit)
- PPP1R15B (protein phosphatase 1 regulatory subunit 15B)
- SHISA9 (shisa family member 9)

Weak evidence from PAR-CLIP, PMID 23592263 (31):
- AGO2 (argonaute RISC catalytic component 2)
- ARRB1 (arrestin beta 1)
- BSCL2 (BSCL2 lipid droplet biogenesis associated, seipin)
- BTG2 (BTG anti-proliferation factor 2)
- CDH6 (cadherin 6)
- COL5A1 (collagen type V alpha 1 chain)
- COLGALT1 (collagen beta(1-O)galactosyltransferase 1)
- CTDNEP1 (CTD nuclear envelope phosphatase 1)
- DDA1 (DET1 and DDB1 associated 1)
- EDARADD (EDAR associated via death domain)
- FAM131B (family with sequence similarity 131 member B)
- FHL2 (four and a half LIM domains 2)
- FXR1 (FMR1 autosomal homolog 1)
- GPR137C (G protein-coupled receptor 137C)
- KCTD5 (potassium channel tetramerization domain containing 5)
- MTHFR (methylenetetrahydrofolate reductase)
- NARS1 (asparaginyl-tRNA synthetase 1)
- NECAB3 (N-terminal EF-hand calcium binding protein 3)
- PALM2AKAP2 (PALM2 and AKAP2 fusion)
- PAX5 (paired box 5)
- PDP2 (pyruvate dehydrogenase phosphatase catalytic subunit 2)
- PIGO (phosphatidylinositol glycan anchor biosynthesis class O)
- PISD (phosphatidylserine decarboxylase)
- RANGAP1 (Ran GTPase activating protein 1)
- RHOA (ras homolog family member A)
- RRAD (RRAD, Ras related glycolysis inhibitor and calcium channel regulator)
- SDK1 (sidekick cell adhesion molecule 1)
- SETX (senataxin)
- SOD2 (superoxide dismutase 2)
- YWHAG (tyrosine 3-monooxygenase/tryptophan 5-monooxygenase activation protein gamma)
- ZIC5 (Zic family zinc finger 5)

Weak evidence from PAR-CLIP, PMID 23708386 (1):
- NICN1 (nicolin 1, tubulin polyglutamylase complex subunit)

Weak evidence from PAR-CLIP, PMID 24398324 (1):
- AP3B2 (adaptor related protein complex 3 subunit beta 2)

Weak evidence from PAR-CLIP, PMID 26701625 (13):
- CRKL (CRK like proto-oncogene, adaptor protein)
- DPM2 (dolichyl-phosphate mannosyltransferase subunit 2, regulatory)
- FOXK1 (forkhead box K1)
- GDF15 (growth differentiation factor 15)
- GPR107 (G protein-coupled receptor 107)
- HGS (hepatocyte growth factor-regulated tyrosine kinase substrate)
- HMGA1 (high mobility group AT-hook 1)
- HPCAL1 (hippocalcin like 1)
- PKM (pyruvate kinase M1/2)
- PNPLA2 (patatin like domain 2, triacylglycerol lipase)
- SMYD5 (SMYD family member 5)
- TOB2 (transducer of ERBB2, 2)
- ZC3H7B (zinc finger CCCH-type containing 7B)

Weak evidence from PAR-CLIP, PMID 27292025 (7):
- ZNF614 (zinc finger protein 614)
- TOR1B (torsin family 1 member B)
- UBBP4 (ubiquitin B pseudogene 4)
- GATAD1 (GATA zinc finger domain containing 1)
- KDM6B (lysine demethylase 6B)
- LGALS3BP (galectin 3 binding protein)
- PRRT2 (proline rich transmembrane protein 2)
